MNXR144949: Glyceraldehyde-3-phosphate dehydrogenase (NADP+) (phosphorylating)

Reaction: (2R)-3-phospho-glyceroyl phosphate + 3 H(+) + NADPH = glyceraldehyde 3-phosphate + NADP(+) + phosphate
Mass and charge balanced.
EC numbers: 1.2.1.13 (glyceraldehyde-3-phosphate dehydrogenase (NADP(+)) (phosphorylating)); 1.2.1.59 (glyceraldehyde-3-phosphate dehydrogenase (NAD(P)(+)) (phosphorylating))

The same reaction in each source database:
- BiGG GAPDH_nadp_hi (Glyceraldehyde-3-phosphate dehydrogenase (NADP+) (phosphorylating)): Glyceraldehyde 3-phosphate + Nicotinamide adenine dinucleotide phosphate + Phosphate = 3-Phospho-D-glyceroyl phosphate + H+ + Nicotinamide adenine dinucleotide phosphate - reduced
- BiGG GAPDi_nadp (Glyceraldehyde-3-phosphate dehydrogenase (NAD(P)+) (phosphorylating)): Glyceraldehyde 3-phosphate + Nicotinamide adenine dinucleotide phosphate + Phosphate = 3-Phospho-D-glyceroyl phosphate + H+ + Nicotinamide adenine dinucleotide phosphate - reduced
- BiGG GAPDy (Glyceraldehyde-3-phosphate dehydrogenase (NADP)): Glyceraldehyde 3-phosphate + Nicotinamide adenine dinucleotide phosphate + Phosphate = 3-Phospho-D-glyceroyl phosphate + Nicotinamide adenine dinucleotide phosphate - reduced
